Organism: Aeromonas salmonicida (strain A449)

Member: S-adenosylmethionine:tRNA ribosyltransferase-isomerase, gene queA (ASA_2625), UniProt A4SP27, EC 2.4.99.17
  7-aminomethyl-7-carbaguanosine(34) in tRNA + S-adenosyl-L-methionine = epoxyqueuosine(34) in tRNA + adenine + L-methionine + 2 H(+) [RHEA:32155]
  Location: Cytoplasm
  Function: Transfers and isomerizes the ribose moiety from AdoMet to the 7-aminomethyl group of 7-deazaguanine (preQ1-tRNA) to give epoxyqueuosine (oQ-tRNA).
  Evidence for the pathway: by sequence model
Member: NADPH-dependent 7-cyano-7-deazaguanine reductase, gene queF (ASA_3178), UniProt A4SQJ9, EC 1.7.1.13
  7-aminomethyl-7-carbaguanine + 2 NADP(+) = 7-cyano-7-carbaguanine + 2 NADPH + 3 H(+) [RHEA:13409]
  Location: Cytoplasm
  Evidence for the pathway: by sequence model
Member: Queuine tRNA-ribosyltransferase, gene tgt (ASA_2624), UniProt A4SP26, EC 2.4.2.29
  7-aminomethyl-7-carbaguanine + guanosine(34) in tRNA = 7-aminomethyl-7-carbaguanosine(34) in tRNA + guanine [RHEA:24104]
  Cofactors: Zn(2+)
  Evidence for the pathway: by sequence model

Pathway: tRNA-queuosine biosynthesis (trna modification) in Aeromonas salmonicida (strain A449).
